Delineation of the ubiquitin proteasome pathway in the pathogenesis of Alzheimer's disease
The ubiquitin proteasomal system: a potential target for the management of Alzheimer's disease. Kundlik Gadhave, et al. J Cell Mol Med. 2016 Jul;20(7):1392-1407. PMC4929298, F4

Delineation of the ubiquitin proteasome pathway in the pathogenesis of Alzheimer's disease. Improperly folded proteins are initially polyubiquitinated by the ubiquitin (Ub) enzymes E1 (Ub activating), E2 (Ub ligating) and E3 (Ub conjugating). These polyubiquitinated substrates are easily recognized by the 19S regulatory particle of the 26S proteasome. The polyubiquitinated protein is deubiquitinated by deubiquitinase enzymes (DUBs) and degraded into small peptides through 20S core particle. The polyubiquitinated proteins are deubiquitinated before they are recognized by the 26S proteasome. After they are recognized, they are polyubiquitinated again by the same mechanism and degraded by the 26S proteasome. DUBs convert poly‐Ub chains to Ub monomers, which are then recycled. Proteasome impairment decreases the degradation of amyloid beta (Aβ) and tau and promotes their oligomerization. The oligomers accumulate in neurons, resulting in neuronal death and Alzheimer's disease.
